Reaction: ATP (MNXM3) + TORS-CPLX (MNXM683698) = ADP (MNXM40333) + PHOSPHO-TORS (MNXM680549)
Not balanced or not checked.
Compounds:
- ATP (MNXM3; chebi:30616), C10H12N5O13P3, charge -4, SMILES NC1=NC=NC2=C1N=CN2[C@@H]1O[C@H](COP(=O)([O-])OP(=O)([O-])OP(=O)([O-])[O-])[C@@H](O)[C@H]1O
- TORS-CPLX (MNXM683698; seedM:cpd29596)
- ADP (MNXM40333; chebi:456216), C10H12N5O10P2, charge -3, SMILES NC1=NC=NC2=C1N=CN2[C@@H]1O[C@H](COP(=O)([O-])OP(=O)([O-])[O-])[C@@H](O)[C@H]1O
- PHOSPHO-TORS (MNXM680549; seedM:cpd29523)

The same reaction in each source database:
- ModelSEED: ATP + TORS-CPLX = ADP + PHOSPHO-TORS

Names: RXN0-6518.c

Source identifiers: ModelSEED rxn28771
MetaNetX MNXR178507
